# NMI homodimer complex (N-myc-interactor, NMI, UniProt Q13287)

Organism: Homo sapiens

## Function
May be involved in augmenting coactivator protein recruitment to a group of sequence-specific transcription factors. Augments cytokine-mediated STAT transcription. Enhances CBP/p300 coactivator protein recruitment to STAT1 and STAT5.